Organism: Caulobacter sp. (strain K31)

Member: Phosphatidylglycerol--prolipoprotein diacylglyceryl transferase, gene lgt (Caul_0674), UniProt B0T8A6, EC 2.5.1.145
  L-cysteinyl-[prolipoprotein] + a 1,2-diacyl-sn-glycero-3-phospho-(1'-sn-glycerol) = an S-1,2-diacyl-sn-glyceryl-L-cysteinyl-[prolipoprotein] + sn-glycerol 1-phosphate + H(+) [RHEA:56712]
  Location: Cell inner membrane; Multi-pass membrane protein
  Function: Catalyzes the transfer of the diacylglyceryl group from phosphatidylglycerol to the sulfhydryl group of the N-terminal cysteine of a prolipoprotein, the first step in the formation of mature lipoproteins.
  Evidence for the pathway: by sequence model

Pathway: lipoprotein biosynthesis (diacylglyceryl transfer) (protein modification) in Caulobacter sp. (strain K31).
